Organism: Bacteroides cellulosilyticus DSM 14838
Source: RegPrecise 3
Regulator type: Transcription factor
Regulation mode: activator
Size: 6 genes in 3 operons
Method: comparative genomics reconstruction; positions are relative to the first gene's start codon

Regulated operons:
- pehX1. Site: CAAAAAATCCAC-(9)-CAAATTGTGCAC at -273 (score 8.8). Genes: pehX1 (BACCELL_03143): Polygalacturonase (EC 3.2.1.15 ).
- rhiN-rgaE. Site: TAAATAATGCAC-(9)-CGAAAAGTACAC at -106 (score 9.3). Genes: rhiN (BACCELL_03119): Rhamnogalacturonyl hydrolase (EC 3.2.1.172); rgaE (BACCELL_03120): Rhamnogalacturonan acetylesterase (EC 3.1.1.86).
- susC_Rgu-1-susD_Rgu-1-BT4112. Site: CAAAAAATACCA-(9)-CAGATATTACAC at -126 (score 9). Genes: susC_Rgu-1 (BACCELL_03135): TonB-dependent outer membrane transporter of rhamnogalacturonan oligosaccharides; susD_Rgu-1 (BACCELL_03134): Outer membrane polysaccharide binding protein for rhamnogalacturonan oligomers; BT4112 (BACCELL_03133): Predicted pectin lyase.

Regulon: HTCS_Rgu-1 regulon
Biological process: Rhamnogalacturonides utilization
Effector: Rhamogalacturonate oligosaccharides; Galacturonate oligosaccharides
Regulator family: [Other]
Regulator locus tag: BACCELL_03130, BACCELL_03129
Regulog: HTCS_Rgu-1 - Bacteroidaceae
